Regulated entity: SIK1
Type: protein
Organism: Homo sapiens
Identifier: P57059
Protein name: Serine/threonine-protein kinase SIK1

Curated causal relations that act on it:
1. GSK3B (Glycogen synthase kinase-3 beta) up-regulates the activity of SIK1 by phosphorylation.
  Evidence (PMID 18348280; Homo sapiens): Glycogen synthase kinase-3beta (GSK-3beta) phosphorylates Ser/Thr residues located at the fourth position ahead of the pre-phosphorylated Ser/Thr residues, and inhibitors of GSK-3beta reduce the phosphorylation at Thr182. The results of an in vitro reconstitution assay also indicate that GSK-3beta could be the SIK1 kinase. However, overexpression and knockdown of GSK-3beta in LKB1-defective HeLa cells suggests that GSK-3beta alone may not be able to phosphorylate or activate SIK1, indicating that LKB1 may play a crucial role by phosphorylating SIK1 at Thr182, possibly as an initiator of the autophosphorylation cascade, and GSK-3beta may phosphorylate SIK1 at Thr182 by recognizing the priming-autophosphorylation at Ser186 in cultured cells.
2. STK11 (Serine/threonine-protein kinase STK11) up-regulates the activity of SIK1 by phosphorylation at Thr182 (KSGEPLStWCGSPPY).
  Evidence (PMID 18946175; Homo sapiens): Salt inducible kinase (SIK) 1, a member of the AMP-activated kinase (AMPK) family, is activated by the AMPK-activator LKB1 which phosphorylates SIK1 at Thr182.
3. STK11 (Serine/threonine-protein kinase STK11) up-regulates SIK1 by phosphorylation at Thr182 (KSGEPLStWCGSPPY).
  Evidence (PMID 14976552; Homo sapiens): Lkb1 is a master kinase that activates 13 kinases of the ampk subfamily, including mark/par-1we recently demonstrated that the lkb1 tumour suppressor kinase, in complex with the pseudokinase strad and the scaffolding protein mo25, phosphorylates and activates amp-activated protein kinase (ampk). A total of 12 human kinases (nuak1, nuak2, brsk1, brsk2, qik, qsk, sik, mark1, mark2, mark3, mark4 and melk) are related to ampk. Here we demonstrate that lkb1 can phosphorylate the t-loop of all the members of this subfamily, apart from melk, increasing their activity >50-fold
4. dabrafenib (chemical) down-regulates the activity of SIK1 by chemical inhibition.
  Evidence (PMID 24720932; in vitro): Dabrafenib is known to inhibit V600E, V600K and V600D BRAF enzymes with in vitro IC50 values of 0.65, 0.5 and 1.84 nM, respectively. Dabrafenib can inhibit wild-type BRAF and CRAF kinases with IC50 values of 3.2 and 5.0 nM. Other kinases (SIK1, NEK111 and LIMK1) can be inhibited by dabrafenib when administered in high concentrations
5. AKT (protein family: AKT1, AKT2, AKT3) down-regulates the activity of SIK1 by phosphorylation at Ser435 (VFRPRPVsPSSLLDT).
  Evidence (PMID 36806887; Homo sapiens, HEK-293 cell): Mass spectrometry-based analyses demonstrated that salt-inducible kinase 1 (SIK1) binds AKT and undergoes AKT-mediated phosphorylation, which compromises SIK1 tumor-suppressive functions.